Pathway figure: Activating MAPK Pathway Mutations in LCH
Paper: Langerhans-Cell Histiocytosis. Carl E. Allen, et al. N Engl J Med. 2018 Aug 30;379(9):856-868. PMC6334777, F4
Automatic matches of the figure's words to Homo sapiens gene names (unchecked): ERBB3, ARAF, MAP2K1, BCL2L1, CCR7
Automatic matches of the figure's words to Mus musculus gene names (unchecked): Erbb3, Araf, ras, Map2k1, Braf, Bcl2l1, Ccr7

Caption: As shown in Panel A, canonical MAPK signaling transduces extracellular signal through receptor tyrosine kinase (RTK), which activates Ras, then RAF, then MEK, and then extracellular signal-regulated kinase (ERK) proteins, which in turn regulate cell-specific nuclear targets and gene transcription programs. Activating mutations such as BRAF V600E drive constitutive ERK activation and downstream transcriptional targets, including BCL2L1 (up-regulated) and CCR7 (down-regulated). The pie chart in Panel B shows the proportions of cases with specific activating MAPK mutations in a primarily pediatric series from one center.
